# ATP:D-tagatose-6-phosphate 1-phosphotransferase
KEGG reaction R03236

## Equation
D-Tagatose 6-phosphate + ATP <=> D-Tagatose 1,6-bisphosphate + ADP

## Compounds
  ATP (C00002, C10H16N5O13P3)
  ADP (C00008, C10H15N5O10P2)
  D-Tagatose 6-phosphate (C01097, C6H13O9P)
  D-Tagatose 1,6-bisphosphate (C03785, C6H14O12P2)

## Substrate-product pairs
  ATP / ADP (RC00002)
  D-Tagatose 6-phosphate / D-Tagatose 1,6-bisphosphate (RC00017)

## Pathways
  Galactose metabolism (map00052)
  Metabolic pathways (map01100)

## Enzymes
  6-phosphofructokinase (EC 2.7.1.11)
  tagatose-6-phosphate kinase (EC 2.7.1.144)
  1-phosphofructokinase (EC 2.7.1.56)

## Orthologs
  6-phosphofructokinase 1 (pfkA, PFK, K00850): human PFKL, PFKM, PFKP; budding yeast PFK1, PFK2; Arabidopsis PFK5, PFK3, PFK1, PFK6, PFK2, PFK7, PFK4; E. coli pfkA
  tagatose 6-phosphate kinase (lacC, K00917)
  6-phosphofructokinase 2 (pfkB, K16370): E. coli pfkB
  ATP-dependent phosphofructokinase / diphosphate-dependent phosphofructokinase (pfk, pfp, K21071)

## Cross-references
  RHEA: 12423
